# AKAP110
Organism: Homo sapiens
Source: UniProt family, family

Members (4):
1. AKAP11, AKAP3, AKAP4, SPHKAP